EWSR1-ATF1 fusion to transcriptional activation
KEGG network element N00136, Homo sapiens
Type: Variant

[Definition]
EWSR1-ATF1 => (ARNT2,ATM,MITF)

[Steps]
1) EWSR1-ATF1 (ATF1*) induces expression of (ARNT2,ATM,MITF).

[Variants]
466v1 (EWSR1-ATF1)  EWSR1-ATF1 fusion

[Genes]
ATF1; activating transcription factor 1 (GeneID 466)
ARNT2; aryl hydrocarbon receptor nuclear translocator 2 (GeneID 9915)
ATM; ATM serine/threonine kinase (GeneID 472)
MITF; melanogenesis associated transcription factor (GeneID 4286)

[Network maps]
Transcription (cancer) (nt06240)

[Diseases]
Clear cell sarcoma of soft tissue (H00052)

[References]
Jishage M et al. Identification of target genes for EWS/ATF-1 chimeric transcription factor. Oncogene 22:41-9 (2003) doi:10.1038/sj.onc.1206074
Davis IJ et al. Oncogenic MITF dysregulation in clear cell sarcoma: defining the MiT family of human cancers. Cancer Cell 9:473-84 (2006) doi:10.1016/j.ccr.2006.04.021
Thway K and Fisher C. Tumors with EWSR1-CREB1 and EWSR1-ATF1 fusions: the current status. Am J Surg Pathol 36:e1-e11 (2012) doi:10.1097/PAS.0b013e31825485c5
